Pathway figure: Insights into the Apoptotic Death of Immune Cells in Sepsis
Paper: Insights into the Apoptotic Death of Immune Cells in Sepsis. Ying-yi Luan, et al. J Interferon Cytokine Res. 2015 Jan 1;35(1):17-22. PMC4291200, F1
Possible Homo sapiens genes, matched automatically to the figure's text: HMGB1, AGER, MOK, TLR4

Caption: Regulation of apoptosis by HMGB1 in macrophages. HMGB1 is capable of inducing apoptosis of mouse peritoneal macrophages and the effect of HMGB1 on macrophage apoptosis is in a dose- and time-dependent manner. Caspase-3 activity might contribute to HMGB1-mediated macrophage apoptosis. It is necessary for rapid apoptosis via inhibiting NF-κB pathways in monocytes, and also inhibition of NF-κB signaling pathway may enhance HMGB1-induced apoptosis in the macrophages. Caspase-3, cysteinyl aspartate-specific protease-3; HMGB1, high mobility group box-1 protein; NF-κB, nuclear factor-κB; RAGE, receptor for advanced glycation end products; TLR4, Toll-like receptor-4.
